D-ribose 5-phosphate biosynthesis in Methanosphaerula palustris (strain ATCC BAA-1556 / DSM 19958 / E1-9c)

Class: Carbohydrate biosynthesis

Member: Bifunctional enzyme Fae/Hps, gene fae-hps (Mpal_1036), UniProt B8GGX9, EC 4.2.1.147, 4.1.2.43
  5,6,7,8-tetrahydromethanopterin + formaldehyde = 5,10-methylenetetrahydromethanopterin + H2O [RHEA:24678]
  D-ribulose 5-phosphate + formaldehyde = D-arabino-hex-3-ulose 6-phosphate [RHEA:25201]
  Evidence for the pathway: by sequence model
